# Clara cells
Organism: Homo sapiens
Source: PanglaoDB, cell type

Members (24):
1. AHR, ALDH1A1, BPIFA1, CARM1, CTSE, CYP2E1, CYP4B1, ERN1, FOXM1, LEPR, MMP28, MUC1, MUC4, MUC5B, P12791, P33267, RAB3D, SCGB1A1, SCGB3A1, SCGB3A2, SFTPA1, SFTPC, SFTPD, SYT2